Transport, Outer Membrane Porin in Escherichia coli ATCC 8739 (part 2 of 2)
Subsystem of iEC1349_Crooks, a genome-scale metabolic model of Escherichia coli ATCC 8739. It holds 278 reactions and 7 genes.
The model file names no subsystems; reactions are grouped by the subsystem or pathway that their identifiers have in BiGG, VMH, KEGG or MetaCyc, so a group may be only a fragment of its pathway.

142. 23cGMP transport via diffusion (extracellular to periplasm)
   2',3'-Cyclic GMP [extracellular space] ⇌ 2',3'-Cyclic GMP [periplasm]
   Genes: ECOLC_RS17950 or ECOLC_RS14330 or ECOLC_RS12200 or ECOLC_RS07685

143. Chloride (Cl-1) transport via diffusion (extracellular to periplasm)
   Chloride [extracellular space] ⇌ Chloride [periplasm]
   Genes: ECOLC_RS17950 or ECOLC_RS14330 or ECOLC_RS12200 or ECOLC_RS07685

144. Glucose transport via diffusion (extracellular to periplasm)
   D-Glucose [extracellular space] ⇌ D-Glucose [periplasm]
   Genes: ECOLC_RS17950 or ECOLC_RS14330 or ECOLC_RS12200 or ECOLC_RS07685

145. 23cUMP transport via diffusion (extracellular to periplasm)
   2',3'-Cyclic UMP [extracellular space] ⇌ 2',3'-Cyclic UMP [periplasm]
   Genes: ECOLC_RS17950 or ECOLC_RS14330 or ECOLC_RS12200 or ECOLC_RS07685

146. Glyceraldehyde transport via diffusion (extracellular to periplasm)
   D-Glyceraldehyde [extracellular space] ⇌ D-Glyceraldehyde [periplasm]
   Genes: ECOLC_RS17950 or ECOLC_RS14330 or ECOLC_RS12200 or ECOLC_RS07685

147. 2,3-diaminopropionate transport via diffusion
   2,3-diaminopropionate [extracellular space] ⇌ 2,3-diaminopropionate [periplasm]
   Genes: ECOLC_RS17950 or ECOLC_RS14330 or ECOLC_RS12200 or ECOLC_RS07685

148. Glycine betaine transport via diffusion (extracellular to periplasm)
   Glycine betaine [extracellular space] ⇌ Glycine betaine [periplasm]
   Genes: ECOLC_RS17950 or ECOLC_RS14330 or ECOLC_RS12200 or ECOLC_RS07685

149. Glycerol-2-phosphate transport via diffusion (extracellular to periplasm)
   Glycerol 2-phosphate [extracellular space] ⇌ Glycerol 2-phosphate [periplasm]
   Genes: ECOLC_RS07685 or ECOLC_RS17950 or ECOLC_RS14330 or ECOLC_RS12200

150. Glycerol transport via diffusion (extracellular to periplasm)
   Glycerol [extracellular space] ⇌ Glycerol [periplasm]
   Genes: ECOLC_RS17950 or ECOLC_RS14330 or ECOLC_RS12200 or ECOLC_RS07685

151. Copper (Cu+2) transport via diffusion (extracellular to periplasm)
   Copper [extracellular space] ⇌ Copper [periplasm]
   Genes: ECOLC_RS07685 or ECOLC_RS17950 or ECOLC_RS14330 or ECOLC_RS12200

152. Copper (Cu+1) transport via diffusion (extracellular to periplasm)
   Cu+ [extracellular space] ⇌ Cu+ [periplasm]
   Genes: ECOLC_RS17950 or ECOLC_RS14330 or ECOLC_RS12200 or ECOLC_RS07685

153. Nitrite transport via diffusion (extracellular to periplasm)
   Nitrite [extracellular space] ⇌ Nitrite [periplasm]
   Genes: ECOLC_RS17950 or ECOLC_RS14330 or ECOLC_RS12200 or ECOLC_RS07685

154. D-carnitine transport via diffusion (extracellular to periplasm)
   D-Carnitine [extracellular space] ⇌ D-Carnitine [periplasm]
   Genes: ECOLC_RS12200 or ECOLC_RS07685 or ECOLC_RS14330 or ECOLC_RS17950

155. Meso-2,6-Diaminoheptanedioate transport via diffusion (extracellular to periplasm)
   Meso-2,6-Diaminoheptanedioate [extracellular space] ⇌ Meso-2,6-Diaminoheptanedioate [periplasm]
   Genes: ECOLC_RS17950 or ECOLC_RS14330 or ECOLC_RS12200 or ECOLC_RS07685

156. Glycerol-3-phosphate transport via diffusion (extracellular to periplasm)
   Glycerol 3-phosphate [extracellular space] ⇌ Glycerol 3-phosphate [periplasm]
   Genes: ECOLC_RS17950 or ECOLC_RS14330 or ECOLC_RS12200 or ECOLC_RS07685

157. Glycine transport via diffusion (extracellular to periplasm)
   Glycine [extracellular space] ⇌ Glycine [periplasm]
   Genes: ECOLC_RS17950 or ECOLC_RS14330 or ECOLC_RS12200 or ECOLC_RS07685

158. Cyanide transport via diffusion (extracellular to periplasm)
   Hydrogen cyanide [extracellular space] ⇌ Hydrogen cyanide [periplasm]
   Genes: ECOLC_RS17950 or ECOLC_RS14330 or ECOLC_RS12200 or ECOLC_RS07685

159. Cyanate transport via diffusion (extracellular to periplasm)
   Cyanate [extracellular space] ⇌ Cyanate [periplasm]
   Genes: ECOLC_RS17950 or ECOLC_RS14330 or ECOLC_RS12200 or ECOLC_RS07685

160. Trehalose transport via diffusion (extracellular to periplasm)
   Trehalose [extracellular space] ⇌ Trehalose [periplasm]
   Genes: ECOLC_RS17950 or ECOLC_RS14330 or ECOLC_RS12200 or ECOLC_RS07685

161. GMP transport via diffusion (extracellular to periplasm)
   GMP [extracellular space] ⇌ GMP [periplasm]
   Genes: ECOLC_RS12200 or ECOLC_RS07685 or ECOLC_RS17950 or ECOLC_RS14330

162. D-cysteine transport via diffusion (extracellular to periplasm)
   D-Cysteine [extracellular space] ⇌ D-Cysteine [periplasm]
   Genes: ECOLC_RS17950 or ECOLC_RS14330 or ECOLC_RS12200 or ECOLC_RS07685

163. L-tryptophan transport via diffusion (extracellular to periplasm)
   L-Tryptophan [extracellular space] ⇌ L-Tryptophan [periplasm]
   Genes: ECOLC_RS17950 or ECOLC_RS14330 or ECOLC_RS12200 or ECOLC_RS07685

164. D-glycerate transport via diffusion (extracellular to periplasm)
   (R)-Glycerate [extracellular space] ⇌ (R)-Glycerate [periplasm]
   Genes: ECOLC_RS17950 or ECOLC_RS14330 or ECOLC_RS12200 or ECOLC_RS07685

165. Nitrate transport via diffusion (extracellular to periplasm)
   Nitrate [extracellular space] ⇌ Nitrate [periplasm]
   Genes: ECOLC_RS12200 or ECOLC_RS17950 or ECOLC_RS14330 or ECOLC_RS07685

166. L-carnitine transport via diffusion (extracellular to periplasm)
   L-Carnitine [extracellular space] ⇌ L-Carnitine [periplasm]
   Genes: ECOLC_RS17950 or ECOLC_RS14330 or ECOLC_RS12200 or ECOLC_RS07685

167. Nitric oxide transport via diffusion (extracellular to periplasm)
   Nitric oxide [extracellular space] ⇌ Nitric oxide [periplasm]
   Genes: ECOLC_RS17950 or ECOLC_RS14330 or ECOLC_RS12200 or ECOLC_RS07685

168. L-threonine transport via diffusion (extracellular to periplasm)
   L-Threonine [extracellular space] ⇌ L-Threonine [periplasm]
   Genes: ECOLC_RS17950 or ECOLC_RS14330 or ECOLC_RS12200 or ECOLC_RS07685

169. Thymine transport via diffusion (extracellular to periplasm)
   Thymine [extracellular space] ⇌ Thymine [periplasm]
   Genes: ECOLC_RS14330 or ECOLC_RS12200 or ECOLC_RS07685 or ECOLC_RS17950

170. Cytosine transport via diffusion (extracellular to periplasm)
   Cytosine [extracellular space] ⇌ Cytosine [periplasm]
   Genes: ECOLC_RS17950 or ECOLC_RS14330 or ECOLC_RS12200 or ECOLC_RS07685

171. Thiosulfate transport via diffusion (extracellular to periplasm)
   Thiosulfate [extracellular space] ⇌ Thiosulfate [periplasm]
   Genes: ECOLC_RS17950 or ECOLC_RS14330 or ECOLC_RS12200 or ECOLC_RS07685

172. L-cysteine transport via diffusion (extracellular to periplasm)
   L-Cysteine [extracellular space] ⇌ L-Cysteine [periplasm]
   Genes: ECOLC_RS17950 or ECOLC_RS14330 or ECOLC_RS12200 or ECOLC_RS07685

173. Dihydroxyphenylacetaldehyde transport via diffusion (extracellular to periplasm)
   3,4-Dihydroxyphenylacetaldehyde [extracellular space] ⇌ 3,4-Dihydroxyphenylacetaldehyde [periplasm]
   Genes: ECOLC_RS17950 or ECOLC_RS14330 or ECOLC_RS12200 or ECOLC_RS07685

174. Tetracycline transport via diffusion (extracellular to periplasm)
   Tetracycline [extracellular space] ⇌ Tetracycline [periplasm]
   Genes: ECOLC_RS12200 or ECOLC_RS07685 or ECOLC_RS14330 or ECOLC_RS17950

175. 3AMP transport via diffusion (extracellular to periplasm)
   3 AMP [extracellular space] ⇌ 3 AMP [periplasm]
   Genes: ECOLC_RS17950 or ECOLC_RS14330 or ECOLC_RS12200 or ECOLC_RS07685

176. 3CMP transport via diffusion (extracellular to periplasm)
   3 CMP [extracellular space] ⇌ 3 CMP [periplasm]
   Genes: ECOLC_RS17950 or ECOLC_RS14330 or ECOLC_RS12200 or ECOLC_RS07685

177. 4 hydroxyphenylacetate transport via diffusion extracellular to periplasm
   4 Hydroxyphenylacetic acid [extracellular space] ⇌ 4 Hydroxyphenylacetic acid [periplasm]
   Genes: ECOLC_RS17950 or ECOLC_RS14330 or ECOLC_RS12200 or ECOLC_RS07685

178. 3GMP transport via diffusion (extracellular to periplasm)
   Guanosine 3 phosphate [extracellular space] ⇌ Guanosine 3 phosphate [periplasm]
   Genes: ECOLC_RS14330 or ECOLC_RS12200 or ECOLC_RS07685 or ECOLC_RS17950

179. Glycolate transport via diffusion (extracellular to periplasm)
   Glycolate [extracellular space] ⇌ Glycolate [periplasm]
   Genes: ECOLC_RS17950 or ECOLC_RS14330 or ECOLC_RS12200 or ECOLC_RS07685

180. Trimethylamine N-oxide transport via diffusion (extracellular to periplasm)
   Trimethylamine N-oxide [extracellular space] ⇌ Trimethylamine N-oxide [periplasm]
   Genes: ECOLC_RS17950 or ECOLC_RS14330 or ECOLC_RS12200 or ECOLC_RS07685

181. Trimethylamine transport via diffusion (extracellular to periplasm)
   Trimethylamine [extracellular space] ⇌ Trimethylamine [periplasm]
   Genes: ECOLC_RS17950 or ECOLC_RS14330 or ECOLC_RS12200 or ECOLC_RS07685

182. Tungstate transport via diffusion (extracellular to periplasm)
   Tungstate [extracellular space] ⇌ Tungstate [periplasm]
   Genes: ECOLC_RS07685 or ECOLC_RS12200 or ECOLC_RS17950 or ECOLC_RS14330

183. Tyramine transport via diffusion (extracellular to periplasm)
   Tyramine [extracellular space] ⇌ Tyramine [periplasm]
   Genes: ECOLC_RS17950 or ECOLC_RS14330 or ECOLC_RS12200 or ECOLC_RS07685

184. Cytidine transport via diffusion (extracellular to periplasm)
   Cytidine [extracellular space] ⇌ Cytidine [periplasm]
   Genes: ECOLC_RS17950 or ECOLC_RS14330 or ECOLC_RS12200 or ECOLC_RS07685

185. Phopho-L-tyrosine transport via diffusion (extracellular to periplasm)
   Phosphotyrosine [extracellular space] ⇌ Phosphotyrosine [periplasm]
   Genes: ECOLC_RS07685 or ECOLC_RS17950 or ECOLC_RS14330 or ECOLC_RS12200

186. Guanosine transport via diffusion (extracellular to periplasm)
   Guanosine [extracellular space] ⇌ Guanosine [periplasm]
   Genes: ECOLC_RS17950 or ECOLC_RS14330 or ECOLC_RS12200 or ECOLC_RS07685

187. Hydrogen transport via diffusion (extracellular to periplasm)
   Hydrogen [extracellular space] ⇌ Hydrogen [periplasm]
   Genes: ECOLC_RS17950 or ECOLC_RS14330 or ECOLC_RS12200 or ECOLC_RS07685

188. UDPglucose transport via diffusion (extracellular to periplasm)
   UDPglucose [extracellular space] ⇌ UDPglucose [periplasm]
   Genes: ECOLC_RS17950 or ECOLC_RS14330 or ECOLC_RS12200 or ECOLC_RS07685

189. D-lactate transport via diffusion (extracellular to periplasm)
   D-Lactate [extracellular space] ⇌ D-Lactate [periplasm]
   Genes: ECOLC_RS17950 or ECOLC_RS14330 or ECOLC_RS12200 or ECOLC_RS07685

190. Glutathione (ox) transport via diffusion (extracellular to periplasm)
   Oxidized glutathione [extracellular space] ⇌ Oxidized glutathione [periplasm]
   Genes: ECOLC_RS17950 or ECOLC_RS14330 or ECOLC_RS12200 or ECOLC_RS07685

191. Superoxide anion transport via diffusion (extracellular to periplasm)
   Superoxide anion [extracellular space] ⇌ Superoxide anion [periplasm]
   Genes: ECOLC_RS12200 or ECOLC_RS07685 or ECOLC_RS17950 or ECOLC_RS14330

192. Decanoate transport via diffusion (extracellular to periplasm)
   Decanoate (n-C10:0) [extracellular space] ⇌ Decanoate (n-C10:0) [periplasm]
   Genes: ECOLC_RS17950 or ECOLC_RS14330 or ECOLC_RS12200 or ECOLC_RS07685

193. DCMP transport via diffusion (extracellular to periplasm)
   DCMP [extracellular space] ⇌ DCMP [periplasm]
   Genes: ECOLC_RS17950 or ECOLC_RS14330 or ECOLC_RS12200 or ECOLC_RS07685

194. Ornithine transport via diffusion (extracellular to periplasm)
   Ornithine [extracellular space] ⇌ Ornithine [periplasm]
   Genes: ECOLC_RS17950 or ECOLC_RS14330 or ECOLC_RS12200 or ECOLC_RS07685

195. Orotate transport via diffusion (extracellular to periplasm)
   Orotate [extracellular space] ⇌ Orotate [periplasm]
   Genes: ECOLC_RS07685 or ECOLC_RS12200 or ECOLC_RS14330 or ECOLC_RS17950

196. Oxygen transport via diffusion (extracellular to periplasm)
   O2 [extracellular space] ⇌ O2 [periplasm]
   Genes: ECOLC_RS17950 or ECOLC_RS14330 or ECOLC_RS12200 or ECOLC_RS07685

197. L-tyrosine transport via diffusion (extracellular to periplasm)
   L-Tyrosine [extracellular space] ⇌ L-Tyrosine [periplasm]
   Genes: ECOLC_RS17950 or ECOLC_RS14330 or ECOLC_RS12200 or ECOLC_RS07685

198. Glutathione transport via diffusion (extracellular to periplasm)
   Reduced glutathione [extracellular space] ⇌ Reduced glutathione [periplasm]
   Genes: ECOLC_RS17950 or ECOLC_RS14330 or ECOLC_RS12200 or ECOLC_RS07685

199. LalaDgluMdap (tripeptide) transport via diffusion (extracellular to periplasm)
   L-alanine-D-glutamate-meso-2,6-diaminoheptanedioate [extracellular space] ⇌ L-alanine-D-glutamate-meso-2,6-diaminoheptanedioate [periplasm]
   Genes: ECOLC_RS17950 or ECOLC_RS14330 or ECOLC_RS12200 or ECOLC_RS07685

200. 3UMP transport via diffusion (extracellular to periplasm)
   3 UMP [extracellular space] ⇌ 3 UMP [periplasm]
   Genes: ECOLC_RS17950 or ECOLC_RS14330 or ECOLC_RS12200 or ECOLC_RS07685

201. 2-dehydro-3-deoxy-D-gluconate transport via diffusion (extracellular to periplasm)
   2-Dehydro-3-deoxy-D-gluconate [extracellular space] ⇌ 2-Dehydro-3-deoxy-D-gluconate [periplasm]
   Genes: ECOLC_RS14330 or ECOLC_RS12200 or ECOLC_RS07685 or ECOLC_RS17950

202. 4-hydroxyphenylacetaldehyde transport via diffusion (extracellular to periplasm)
   4-Hydroxyphenylacetaldehyde [extracellular space] ⇌ 4-Hydroxyphenylacetaldehyde [periplasm]
   Genes: ECOLC_RS17950 or ECOLC_RS14330 or ECOLC_RS12200 or ECOLC_RS07685

203. 3-hydroxycinnamic acid transport via diffusion (extracellular to periplasm)
   3-hydroxycinnamic acid [extracellular space] ⇌ 3-hydroxycinnamic acid [periplasm]
   Genes: ECOLC_RS17950 or ECOLC_RS14330 or ECOLC_RS12200 or ECOLC_RS07685

204. UMP transport via diffusion (extracellular to periplasm)
   UMP [extracellular space] ⇌ UMP [periplasm]
   Genes: ECOLC_RS14330 or ECOLC_RS12200 or ECOLC_RS07685 or ECOLC_RS17950

205. DGMP transport via diffusion (extracellular to periplasm)
   DGMP [extracellular space] ⇌ DGMP [periplasm]
   Genes: ECOLC_RS17950 or ECOLC_RS14330 or ECOLC_RS12200 or ECOLC_RS07685

206. 3-hydroxypropionate transport via diffusion (extracellular to periplasm)
   3-Hydroxypropanoate [extracellular space] ⇌ 3-Hydroxypropanoate [periplasm]
   Genes: ECOLC_RS12200 or ECOLC_RS14330 or ECOLC_RS07685 or ECOLC_RS17950

207. Octanoate transport via diffusion (extracellular to periplasm)
   Octanoate (n-C8:0) [extracellular space] ⇌ Octanoate (n-C8:0) [periplasm]
   Genes: ECOLC_RS17950 or ECOLC_RS14330 or ECOLC_RS12200 or ECOLC_RS07685

208. UDP-N-acetyl-D-glucosamine transport via diffusion (extracellular to periplasm)
   UDP-N-acetyl-D-glucosamine [extracellular space] ⇌ UDP-N-acetyl-D-glucosamine [periplasm]
   Genes: ECOLC_RS17950 or ECOLC_RS14330 or ECOLC_RS12200 or ECOLC_RS07685

209. D-Alanine transport via diffusion (extracellular to periplasm)
   D-Alanine [extracellular space] ⇌ D-Alanine [periplasm]
   Genes: ECOLC_RS17950 or ECOLC_RS14330 or ECOLC_RS12200 or ECOLC_RS07685

210. DAMP transport via diffusion (extracellular to periplasm)
   DAMP [extracellular space] ⇌ DAMP [periplasm]
   Genes: ECOLC_RS17950 or ECOLC_RS14330 or ECOLC_RS12200 or ECOLC_RS07685

211. GTP transport via diffusion (extracellular to periplasm)
   GTP [extracellular space] ⇌ GTP [periplasm]
   Genes: ECOLC_RS17950 or ECOLC_RS14330 or ECOLC_RS12200 or ECOLC_RS07685

212. 1,5-Diaminopentane transport via diffusion (extracellular to periplasm)
   1,5-Diaminopentane [extracellular space] ⇌ 1,5-Diaminopentane [periplasm]
   Genes: ECOLC_RS17950 or ECOLC_RS14330 or ECOLC_RS12200 or ECOLC_RS07685

213. UDP-N-acetyl-D-galactosamine transport via diffusion (extracellular to periplasm)
   UDP-N-acetyl-D-galactosamine [extracellular space] ⇌ UDP-N-acetyl-D-galactosamine [periplasm]
   Genes: ECOLC_RS17950 or ECOLC_RS14330 or ECOLC_RS12200 or ECOLC_RS07685

214. LalaDgluMdapDala (pentapeptide) transport via diffusion (extracellular to periplasm)
   L-alanine-D-glutamate-meso-2,6-diaminoheptanedioate-D-alanine [extracellular space] ⇌ L-alanine-D-glutamate-meso-2,6-diaminoheptanedioate-D-alanine [periplasm]
   Genes: ECOLC_RS17950 or ECOLC_RS14330 or ECOLC_RS12200 or ECOLC_RS07685

215. 5-Dehydro-D-gluconate transport via diffusion (extracellular to periplasm)
   5-Dehydro-D-gluconate [extracellular space] ⇌ 5-Dehydro-D-gluconate [periplasm]
   Genes: ECOLC_RS17950 or ECOLC_RS14330 or ECOLC_RS07685 or ECOLC_RS12200

216. Deoxyguanosine transport via diffusion (extracellular to periplasm)
   Deoxyguanosine [extracellular space] ⇌ Deoxyguanosine [periplasm]
   Genes: ECOLC_RS17950 or ECOLC_RS14330 or ECOLC_RS12200 or ECOLC_RS07685

217. 5-Methylthio-D-ribose transport via proton diffusion (extracellular to periplasm)
   5-Methylthio-D-ribose [extracellular space] ⇌ 5-Methylthio-D-ribose [periplasm]
   Genes: ECOLC_RS12200 or ECOLC_RS14330 or ECOLC_RS07685 or ECOLC_RS17950

218. Hydrogen peroxide transport via diffusion (external)
   Hydrogen peroxide [extracellular space] ⇌ Hydrogen peroxide [periplasm]
   Genes: ECOLC_RS17950 or ECOLC_RS14330 or ECOLC_RS12200 or ECOLC_RS07685

219. UDPgalactose transport via diffusion (extracellular to periplasm)
   UDPgalactose [extracellular space] ⇌ UDPgalactose [periplasm]
   Genes: ECOLC_RS17950 or ECOLC_RS14330 or ECOLC_RS12200 or ECOLC_RS07685

220. UDP-D-glucuronate transport via diffusion (extracellular to periplasm)
   UDP-D-glucuronate [extracellular space] ⇌ UDP-D-glucuronate [periplasm]
   Genes: ECOLC_RS17950 or ECOLC_RS14330 or ECOLC_RS12200 or ECOLC_RS07685

221. H2s transport via diffusion (extracellular to periplasm)
   Hydrogen sulfide [extracellular space] ⇌ Hydrogen sulfide [periplasm]
   Genes: ECOLC_RS17950 or ECOLC_RS14330 or ECOLC_RS12200 or ECOLC_RS07685

222. Phenethylacetaldehyde transport via diffusion (extracellular to periplasm)
   Phenylacetaldehyde [extracellular space] ⇌ Phenylacetaldehyde [periplasm]
   Genes: ECOLC_RS17950 or ECOLC_RS14330 or ECOLC_RS12200 or ECOLC_RS07685

223. Dihydroxyacetone transport via diffusion (extracellular to periplasm)
   Dihydroxyacetone [extracellular space] ⇌ Dihydroxyacetone [periplasm]
   Genes: ECOLC_RS17950 or ECOLC_RS14330 or ECOLC_RS12200 or ECOLC_RS07685

224. Uracil transport via diffusion (extracellular to periplasm)
   Uracil [extracellular space] ⇌ Uracil [periplasm]
   Genes: ECOLC_RS17950 or ECOLC_RS14330 or ECOLC_RS12200 or ECOLC_RS07685

225. Urea transport via diffusion (extracellular to periplasm)
   Urea [extracellular space] ⇌ Urea [periplasm]
   Genes: ECOLC_RS17950 or ECOLC_RS14330 or ECOLC_RS12200 or ECOLC_RS07685

226. Mercury (Hg+2) transport via diffusion (extracellular to periplasm)
   Mercury charged 2 [extracellular space] ⇌ Mercury charged 2 [periplasm]
   Genes: ECOLC_RS17950 or ECOLC_RS14330 or ECOLC_RS12200 or ECOLC_RS07685

227. L-histidine transport via diffusion (extracellular to periplasm)
   L-Histidine [extracellular space] ⇌ L-Histidine [periplasm]
   Genes: ECOLC_RS17950 or ECOLC_RS14330 or ECOLC_RS12200 or ECOLC_RS07685

228. L-valine transport via diffusion (extracellular to periplasm)
   L-Valine [extracellular space] ⇌ L-Valine [periplasm]
   Genes: ECOLC_RS17950 or ECOLC_RS14330 or ECOLC_RS12200 or ECOLC_RS07685

229. 4-aminobutyrate transport via diffusion (extracellular to periplasm)
   4-Aminobutanoate [extracellular space] ⇌ 4-Aminobutanoate [periplasm]
   Genes: ECOLC_RS17950 or ECOLC_RS14330 or ECOLC_RS12200 or ECOLC_RS07685

230. L-homoserine transport via diffusion (extracellular to periplasm)
   L-Homoserine [extracellular space] ⇌ L-Homoserine [periplasm]
   Genes: ECOLC_RS17950 or ECOLC_RS14330 or ECOLC_RS12200 or ECOLC_RS07685

231. Xanthine transport via diffusion (extracellular to periplasm)
   Xanthine [extracellular space] ⇌ Xanthine [periplasm]
   Genes: ECOLC_RS17950 or ECOLC_RS14330 or ECOLC_RS12200 or ECOLC_RS07685

232. Hypoxanthine transport via diffusion (extracellular to periplasm)
   Hypoxanthine [extracellular space] ⇌ Hypoxanthine [periplasm]
   Genes: ECOLC_RS17950 or ECOLC_RS14330 or ECOLC_RS12200 or ECOLC_RS07685

233. N-acetyl-D-glucosamine 1-phosphate transport via diffusion (extracellular to periplasm)
   N-Acetyl-D-glucosamine 1-phosphate [extracellular space] ⇌ N-Acetyl-D-glucosamine 1-phosphate [periplasm]
   Genes: ECOLC_RS17950 or ECOLC_RS14330 or ECOLC_RS12200 or ECOLC_RS07685

234. Proton transport via diffusion (extracellular to periplasm)
   H+ [extracellular space] ⇌ H+ [periplasm]
   Genes: ECOLC_RS14330 or ECOLC_RS12200 or ECOLC_RS07685 or ECOLC_RS17950

235. Dimethyl sulfoxide transport via diffusion (extracellular to periplasm)
   Dimethyl sulfoxide [extracellular space] ⇌ Dimethyl sulfoxide [periplasm]
   Genes: ECOLC_RS17950 or ECOLC_RS14330 or ECOLC_RS12200 or ECOLC_RS07685

236. N-Acetyl-D-glucosamine transport via diffusion (extracellular to periplasm)
   N-Acetyl-D-glucosamine [extracellular space] ⇌ N-Acetyl-D-glucosamine [periplasm]
   Genes: ECOLC_RS17950 or ECOLC_RS14330 or ECOLC_RS12200 or ECOLC_RS07685

237. XMP transport via diffusion (extracellular to periplasm)
   Xanthosine 5'-phosphate [extracellular space] ⇌ Xanthosine 5'-phosphate [periplasm]
   Genes: ECOLC_RS17950 or ECOLC_RS14330 or ECOLC_RS12200 or ECOLC_RS07685

238. 3-(3-hydroxyphenyl)propionate transport via diffusion (extracellular to periplasm)
   3-(3-hydroxy-phenyl)propionate [extracellular space] ⇌ 3-(3-hydroxy-phenyl)propionate [periplasm]
   Genes: ECOLC_RS14330 or ECOLC_RS12200 or ECOLC_RS07685 or ECOLC_RS17950

239. Xanthosine transport via diffusion (extracellular to periplasm)
   Xanthosine [extracellular space] ⇌ Xanthosine [periplasm]
   Genes: ECOLC_RS17950 or ECOLC_RS14330 or ECOLC_RS12200 or ECOLC_RS07685

240. Dimethyl sulfide transport via diffusion (extracellular to periplasm)
   Dimethyl sulfide [extracellular space] ⇌ Dimethyl sulfide [periplasm]
   Genes: ECOLC_RS17950 or ECOLC_RS14330 or ECOLC_RS12200 or ECOLC_RS07685

241. Acetoacetate transport via diffusion (extracellular to periplasm)
   Acetoacetate [extracellular space] ⇌ Acetoacetate [periplasm]
   Genes: ECOLC_RS17950 or ECOLC_RS14330 or ECOLC_RS12200 or ECOLC_RS07685

242. DIMP transport via diffusion (extracellular to periplasm)
   DIMP C10H12N4O7P [extracellular space] ⇌ DIMP C10H12N4O7P [periplasm]
   Genes: ECOLC_RS17950 or ECOLC_RS14330 or ECOLC_RS12200 or ECOLC_RS07685

243. Acetaldehyde transport via diffusion (extracellular to periplasm)
   Acetaldehyde [extracellular space] ⇌ Acetaldehyde [periplasm]
   Genes: ECOLC_RS17950 or ECOLC_RS14330 or ECOLC_RS12200 or ECOLC_RS07685

244. Dopamine transport via diffusion (extracellular to periplasm)
   Dopamine [extracellular space] ⇌ Dopamine [periplasm]
   Genes: ECOLC_RS17950 or ECOLC_RS14330 or ECOLC_RS12200 or ECOLC_RS07685

245. Doxorubicin transport via diffusion (extracellular to periplasm)
   Doxorubicin [extracellular space] ⇌ Doxorubicin [periplasm]
   Genes: ECOLC_RS12200 or ECOLC_RS07685 or ECOLC_RS14330 or ECOLC_RS17950

246. N-acetyl-D-mannosamine transport via diffusion (extracellular to periplasm)
   N-Acetyl-D-mannosamine [extracellular space] ⇌ N-Acetyl-D-mannosamine [periplasm]
   Genes: ECOLC_RS17950 or ECOLC_RS14330 or ECOLC_RS12200 or ECOLC_RS07685

247. Deoxyinosine transport via diffusion (extracellular to periplasm)
   Deoxyinosine [extracellular space] ⇌ Deoxyinosine [periplasm]
   Genes: ECOLC_RS17950 or ECOLC_RS14330 or ECOLC_RS12200 or ECOLC_RS07685

248. Hexanoate transport via diffusion (extracellular to periplasm)
   Hexanoate (n-C6:0) [extracellular space] ⇌ Hexanoate (n-C6:0) [periplasm]
   Genes: ECOLC_RS07685 or ECOLC_RS17950 or ECOLC_RS14330 or ECOLC_RS12200

249. Phenethylamine transport via diffusion (extracellular to periplasm)
   Phenethylamine [extracellular space] ⇌ Phenethylamine [periplasm]
   Genes: ECOLC_RS17950 or ECOLC_RS14330 or ECOLC_RS12200 or ECOLC_RS07685

250. L-xylulose transport via diffusion (extracellular to periplasm)
   L-Xylulose [extracellular space] ⇌ L-Xylulose [periplasm]
   Genes: ECOLC_RS17950 or ECOLC_RS14330 or ECOLC_RS12200 or ECOLC_RS07685

251. D-xylose transport via diffusion (extracellular to periplasm)
   D-Xylose [extracellular space] ⇌ D-Xylose [periplasm]
   Genes: ECOLC_RS17950 or ECOLC_RS14330 or ECOLC_RS12200 or ECOLC_RS07685

252. Zinc (Zn+2) transport via diffusion (extracellular to periplasm)
   Zinc [extracellular space] ⇌ Zinc [periplasm]
   Genes: ECOLC_RS17950 or ECOLC_RS14330 or ECOLC_RS12200 or ECOLC_RS07685

253. N-acetylmuramate transport via diffusion (extracellular to periplasm)
   N-Acetylmuramate [extracellular space] → N-Acetylmuramate [periplasm]
   Genes: ECOLC_RS17950 or ECOLC_RS14330 or ECOLC_RS12200 or ECOLC_RS07685

254. L-idonate transport via diffusion (extracellular to periplasm)
   L-Idonate [extracellular space] ⇌ L-Idonate [periplasm]
   Genes: ECOLC_RS17950 or ECOLC_RS14330 or ECOLC_RS12200 or ECOLC_RS07685

255. D-serine transport via diffusion (extracellular to periplasm)
   D-Serine [extracellular space] ⇌ D-Serine [periplasm]
   Genes: ECOLC_RS17950 or ECOLC_RS14330 or ECOLC_RS12200 or ECOLC_RS07685

256. L-isoleucine transport via diffusion (extracellular to periplasm)
   L-Isoleucine [extracellular space] ⇌ L-Isoleucine [periplasm]
   Genes: ECOLC_RS17950 or ECOLC_RS14330 or ECOLC_RS12200 or ECOLC_RS07685

257. DTMP transport via diffusion (extracellular to periplasm)
   DTMP [extracellular space] ⇌ DTMP [periplasm]
   Genes: ECOLC_RS17950 or ECOLC_RS14330 or ECOLC_RS12200 or ECOLC_RS07685

258. DUMP transport via diffusion (extracellular to periplasm)
   DUMP [extracellular space] ⇌ DUMP [periplasm]
   Genes: ECOLC_RS17950 or ECOLC_RS14330 or ECOLC_RS12200 or ECOLC_RS07685

259. IMP transport via diffusion (extracellular to periplasm)
   IMP [extracellular space] ⇌ IMP [periplasm]
   Genes: ECOLC_RS17950 or ECOLC_RS14330 or ECOLC_RS12200 or ECOLC_RS07685

260. N-acetyl-D-galactosamine 1-phosphate transport via diffusion (extracellular to periplasm)
   N-Acetyl-D-galactosamine 1-phosphate [extracellular space] ⇌ N-Acetyl-D-galactosamine 1-phosphate [periplasm]
   Genes: ECOLC_RS17950 or ECOLC_RS14330 or ECOLC_RS12200 or ECOLC_RS07685

261. N-acetyl-D-galactosamine transport via diffusion (extracellular to periplasm)
   N-Acetyl-D-galactosamine [extracellular space] ⇌ N-Acetyl-D-galactosamine [periplasm]
   Genes: ECOLC_RS17950 or ECOLC_RS14330 or ECOLC_RS12200 or ECOLC_RS07685

262. Indole transport via diffusion (extracellular to periplasm)
   Indole [extracellular space] ⇌ Indole [periplasm]
   Genes: ECOLC_RS17950 or ECOLC_RS14330 or ECOLC_RS12200 or ECOLC_RS07685

263. Inositol transport via diffusion (extracellular to periplasm)
   Myo-Inositol [extracellular space] ⇌ Myo-Inositol [periplasm]
   Genes: ECOLC_RS17950 or ECOLC_RS14330 or ECOLC_RS12200 or ECOLC_RS07685

264. L-lactate transport via diffusion (extracellular to periplasm)
   L-Lactate [extracellular space] ⇌ L-Lactate [periplasm]
   Genes: ECOLC_RS17950 or ECOLC_RS14330 or ECOLC_RS12200 or ECOLC_RS07685

265. L-lactate transport via diffusion (extracellular to periplasm)
   L-Lactate [extracellular space] ⇌ L-Lactate [periplasm]
   Genes: ECOLC_RS14330 or ECOLC_RS12200 or ECOLC_RS07685 or ECOLC_RS17950

266. Isethionate transport via diffusion (extracellular to periplasm)
   Isethionic acid [extracellular space] ⇌ Isethionic acid [periplasm]
   Genes: ECOLC_RS17950 or ECOLC_RS14330 or ECOLC_RS12200 or ECOLC_RS07685

267. O-Acetyl-L-serine transport via diffusion (extracellular to periplasm)
   O-Acetyl-L-serine [extracellular space] ⇌ O-Acetyl-L-serine [periplasm]
   Genes: ECOLC_RS12200 or ECOLC_RS07685 or ECOLC_RS17950 or ECOLC_RS14330

268. Acetate transport via diffusion (extracellular to periplasm)
   Acetate [extracellular space] ⇌ Acetate [periplasm]
   Genes: ECOLC_RS17950 or ECOLC_RS14330 or ECOLC_RS12200 or ECOLC_RS07685

269. L-phenylalanine transport via diffusion (extracellular to periplasm)
   L-Phenylalanine [extracellular space] ⇌ L-Phenylalanine [periplasm]
   Genes: ECOLC_RS17950 or ECOLC_RS14330 or ECOLC_RS12200 or ECOLC_RS07685

270. Phosphate transport via diffusion (extracellular to periplasm)
   Phosphate [extracellular space] ⇌ Phosphate [periplasm]
   Genes: ECOLC_RS17950 or ECOLC_RS14330 or ECOLC_RS12200 or ECOLC_RS07685

271. Adenine transport via diffusion (extracellular to periplasm)
   Adenine [extracellular space] ⇌ Adenine [periplasm]
   Genes: ECOLC_RS17950 or ECOLC_RS14330 or ECOLC_RS12200 or ECOLC_RS07685

272. Potassium transport via diffusion (extracellular to periplasm)
   Potassium [extracellular space] ⇌ Potassium [periplasm]
   Genes: ECOLC_RS17950 or ECOLC_RS14330 or ECOLC_RS12200 or ECOLC_RS07685

273. Cellobiose transport transport via diffusion extracellular to periplasm
   Cellobiose [extracellular space] ⇌ Cellobiose [periplasm]
   Genes: ECOLC_RS17950 or ECOLC_RS14330 or ECOLC_RS12200 or ECOLC_RS07685

274. Salicin transport transport via diffusion extracellular to periplasm
   Salicin [extracellular space] ⇌ Salicin [periplasm]
   Genes: ECOLC_RS17950 or ECOLC_RS14330 or ECOLC_RS12200 or ECOLC_RS07685

275. Raffinose transport transport via diffusion extracellular to periplasm
   Raffinose [extracellular space] ⇌ Raffinose [periplasm]
   Genes: ECOLC_RS17950 or ECOLC_RS14330 or ECOLC_RS12200 or ECOLC_RS07685

276. L-alanyl-D-glutamate transport via diffusion (extracellular to periplasm)
   L-alanine-D-glutamate [extracellular space] ⇌ L-alanine-D-glutamate [periplasm]
   Genes: ECOLC_RS07685 or ECOLC_RS12200 or ECOLC_RS17950 or ECOLC_RS14330

277. 3 hydroxyphenylacetic acid transport via diffusion extracellular to periplasm
   3 Hydroxyphenylacetic acid [extracellular space] ⇌ 3 Hydroxyphenylacetic acid [periplasm]
   Genes: ECOLC_RS17950 or ECOLC_RS14330 or ECOLC_RS12200 or ECOLC_RS07685

278. L-alanyl-L-glutamate transport via diffusion (extracellular to periplasm)
   L-alanine-L-glutamate [extracellular space] ⇌ L-alanine-L-glutamate [periplasm]
   Genes: ECOLC_RS07685 or ECOLC_RS12200 or ECOLC_RS17950 or ECOLC_RS14330